Organism: Erwinia pyrifoliae (strain DSM 12163 / CIP 106111 / Ep16/96)

Member: Malonyl-[acyl-carrier protein] O-methyltransferase, gene bioC (EPYR_02595), UniProt D2T333, EC 2.1.1.197
  malonyl-[ACP] + S-adenosyl-L-methionine = malonyl-[ACP] methyl ester + S-adenosyl-L-homocysteine [RHEA:17105]
  Function: Converts the free carboxyl group of a malonyl-thioester to its methyl ester by transfer of a methyl group from S-adenosyl-L-methionine (SAM). It allows to synthesize pimeloyl-ACP via the fatty acid synthetic pathway.
  Evidence for the pathway: by sequence model

Pathway: biotin biosynthesis (cofactor biosynthesis) in Erwinia pyrifoliae (strain DSM 12163 / CIP 106111 / Ep16/96).
